The Pyocin R2 Phage P2 Tail Fiber Protein (Pyocin R2) Family (TC 9.A.33)
============================================================

Transporter Classification Database family. Class 9: Incompletely Characterized Transport Systems; subclass 9.A: Recognized transporters of unknown biochemical mechanism. 1 transport systems.

9.A.33.1.1  Pyocin R2 (PRF15), related to phage P2 tail fiber proteinsBacteriaPyocin R2 of Pseudomonas aeruginosa (701 aas; BAB03228)
  Protein: Q9KW03 - Tail fiber protein - Pseudomonas aeruginosa - Cell membrane / Multi-pass membrane protein
  Structures: 6CL5
  PMIDs: 11069649